Carbamoyl-phosphate synthase small chain (gene CARA, UniProt Q9ZJY9, HMDBP12527); also called Carbamoyl-phosphate synthetase glutamine chain

Organism: Helicobacter pylori J99
EC: 6.3.5.5
Domains: CPSase_sm_chain (PF00988), GATase (PF00117)

Associated metabolites
Carbamoyl

Pathways
Alanine, aspartate and glutamate metabolism (map00250); Biosynthesis of cofactors (map01240); L-arginine biosynthesis; Pyrimidine metabolism (map00240); UMP biosynthesis via de novo pathway

Gene Ontology
Biological process: glutamine metabolic process; arginine biosynthetic process; 'de novo' pyrimidine nucleobase biosynthetic process; 'de novo' UMP biosynthetic process
Molecular function: ATP binding; carbamoyl-phosphate synthase (glutamine-hydrolyzing) activity

References
PMID 9923682